# hsa-miR-4475

Organism: Homo sapiens
Source: miRTarBase
Content: experimentally tested microRNA to target interactions; genes are those of the organism named

Weak evidence from HITS-CLIP, PMID 23824327 (5):
- AQR (aquarius intron-binding spliceosomal factor)
- FUT6 (fucosyltransferase 6)
- NCKAP5 (NCK associated protein 5)
- NEBL (nebulette)
- TAOK1 (TAO kinase 1)

Weak evidence from HITS-CLIP, PMID 27418678 (2):
SIRAL2, ADGRF2P

Weak evidence from PAR-CLIP, HITS-CLIP, PMID 21572407 (1):
KLHL21

Weak evidence from PAR-CLIP, PMID 20371350 (5):
SOX4, SKIC3, TTLL5, PARP1, RAD54L2

Weak evidence from PAR-CLIP, PMID 21572407 (5):
E2F8 MYO10 OTUD7B PEX11B SYNM

Weak evidence from PAR-CLIP, PMID 22012620 (3):
- CADM1 (cell adhesion molecule 1)
- CASP16P (caspase 16, pseudogene)
- PAX7 (paired box 7)

Weak evidence from PAR-CLIP, PMID 22100165 (2):
- MSH6 (mutS homolog 6)
- FBXW11 (F-box and WD repeat domain containing 11)

Weak evidence from PAR-CLIP, PMID 23446348 (3):
- ZNF460 (zinc finger protein 460)
- ARIH1 (ariadne RBR E3 ubiquitin protein ligase 1)
- POM121C (POM121 transmembrane nucleoporin C)

Weak evidence from PAR-CLIP, PMID 23592263 (17):
- ICMT (isoprenylcysteine carboxyl methyltransferase)
- SLC7A5 (solute carrier family 7 member 5)
- CASP2 (caspase 2)
- ZSWIM1 (zinc finger SWIM-type containing 1)
- RRAD (RRAD, Ras related glycolysis inhibitor and calcium channel regulator)
- ARHGEF2 (Rho/Rac guanine nucleotide exchange factor 2)
- DCTN5 (dynactin subunit 5)
- FSTL4 (follistatin like 4)
- CTPS2 (CTP synthase 2)
- VANGL1 (VANGL planar cell polarity protein 1)
- SRPRB (SRP receptor subunit beta)
- PAFAH1B2 (platelet activating factor acetylhydrolase 1b catalytic subunit 2)
- RAPGEF1 (Rap guanine nucleotide exchange factor 1)
- SEH1L (SEH1 like nucleoporin)
- ELL2 (elongation factor for RNA polymerase II 2)
- TADA2B (transcriptional adaptor 2B)
- TUBB2A (tubulin beta 2A class IIa)

Weak evidence from PAR-CLIP, PMID 23708386 (1):
- ADAMTS8 (ADAM metallopeptidase with thrombospondin type 1 motif 8)

Weak evidence from PAR-CLIP, PMID 24398324 (1):
NRBP1

Weak evidence from PAR-CLIP, PMID 26701625 (8):
CTXN1 FEM1A FOXJ2 MLEC MPLKIP NIBAN2 TUBB UBTF

Weak evidence from PAR-CLIP, PMID 27292025 (3):
GABARAP, SLC24A3, DUSP8
